Organism: Homo sapiens
Source: CORUM
Purification: cosedimentation through density gradient; chromatography technology
Reference: PMID 9305914

Subunits (4):
- MCM2 (minichromosome maintenance complex component 2): DNA replication licensing factor MCM2
- MCM7 (minichromosome maintenance complex component 7): DNA replication licensing factor MCM7
- MCM4 (minichromosome maintenance complex component 4): DNA replication licensing factor MCM4
- MCM6 (minichromosome maintenance complex component 6): DNA replication licensing factor MCM6

Complex: MCM2-MCM4-MCM6-MCM7 complex
This complex has DNA helicase activity.
Functions: ATP binding; nucleus; DNA replication; chromosome organization
